Class: G protein-coupled receptor

Ligands:
1. Endogenous: glucagon-like peptide 2 [GCG] (agonist, full agonist, selective; pIC50 8.5; human; PMID 11738243)
2. Endogenous: glucagon-like peptide 2 [Gcg] (agonist, full agonist; pKi 10.2; rat; PMID 9990065)
3. Endogenous: glucagon-like peptide 2-(2-33) [Gcg] (agonist, partial agonist; pKi 6.1; rat; PMID 9990065)
4. Endogenous: glucagon-like peptide 2-(3-33) [GCG] (agonist, partial agonist; pIC50 7.4; human; PMID 11738243)
5. Endogenous: glucagon-like peptide 2-(3-33) [Gcg] (agonist, partial agonist; pKi 6.6; rat; PMID 9990065)
6. Approved drug: teduglutide (agonist; pEC50 10.7; human; PMID 25859983, 34705281)
7. GLP-2 analogue 10 (agonist; pEC50 10.6; human; PMID 29528634)
8. GLP-2-(1-29) (rat) (agonist, partial agonist; pKi 9.5; rat; PMID 9990065)
9. [Tyr34]GLP-2 (human) (agonist, full agonist; pKi 9.2; rat; PMID 9990065)
10. apraglutide (agonist, selective; pEC50 10.5; human; PMID 30614011, 32075870)
11. glucagon-like peptide 2 [GCG] (agonist, full agonist; pKi 8.8; rat; PMID 9990065)
12. sonefpeglutide (agonist; pEC50 9.5; human; PMID 36410792)

Target: GLP-2 receptor
Family: Glucagon receptor family
Genes: human GLP2R; mouse Glp2r; rat Glp2r